imiquimod
Type: chemical
Organism: Homo sapiens
Identifier: CHEBI:36704

Targets:
imiquimod (chemical) up-regulates the activity of TLR7 by chemical activation. PMID 15661881
imiquimod (chemical) up-regulates the activity of TLR8 by chemical activation. PMID 15661881